Curated chemical-gene interactions, Comparative Toxicogenomics Database
Organism: Homo sapiens

The compound binds to protein:
- ADRA1A (PMID 15306222)

Compound: silodosin (MeSH C095285)
